Caption: Cellular regulation of DNA methylation. DNA methylation influences neoplastic cell's metabolism and vice versa. (A) Glycolysis is regulated by, among others, the HIF1 pathway. A crucial TSG of this pathway, VHL, has been shown to be epigenetically silenced in hematological malignancies. See text for more details. (B) SAM is the substrate needed by DNMTs in order to methylate the DNA, and it is one of the limiting aspects that favors DNMT impairment in tumors. SAM is then converted to SAH, which usually accumulates and acts as an inhibitor of the process in the normal product‐negative regulation of the enzyme function. See text for more details. (C) Although the tumor cell prefers to transform glucose into lactate to rapidly obtain ATP, intermediate metabolites and redox power, TCA cycle intermediates play an important role in methylation as several of them act upon TET demethylases. TET enzymes use α‐KG as a substrate to actively demethylate DNA, and, as SAM, it is rather limited in the tumor cell. α‐KG can be transformed into 2‐HG by mutated forms of IDH1 or IDH2, which acts as a competitor of α‐KG and impairs TET function. SDH and FH might be silenced in hematological malignancies, which originates an accumulation of succinate and fumarate, which together with 2‐HG act as TET inhibitors in the cell. (D) Due to the increase in nutrient uptake, hypoxic conditions, redox stress, and environment acidification, the tumor cell creates an environment, which enhances tumor survival while it dampens immune cell activation, that is, favoring macrophage M2 polarization or Treg phenotype. 3PG, 3‐phosphoglycerate; G6P, glucose‐6‐phosphate; α‐KG, α‐ketoglutarate.
Paper: The DNA methylation landscape of hematological malignancies: an update. Pedro Blecua, et al. Mol Oncol. 2020 Aug;14(8):1616-1639. PMC7400809, F2
Pathway figure: Cellular regulation of DNA methylation
